ATG12: innate immunity interactions
Curated in InnateDB. Organism: Homo sapiens.

ATG12 interacts with Atg10 (physical association). anti tag coimmunoprecipitation, epithelial cell, embryonic kidney cell line, PMID 12890687; affinity chromatography technology, PMID 12890687
ATG12 interacts with EGR1 (physical association; ATG12 dna). chromatin immunoprecipitation assay, prostate cancer cell line, PMID 19032775
ATG12 physically interacts with DDX58 (physical interaction). anti tag coimmunoprecipitation, kidney cell line, PMID 17709747
ATG12 physically interacts with IFIH1 (physical interaction). anti tag coimmunoprecipitation, kidney cell line, PMID 17709747
ATG12 physically interacts with MAVS (physical interaction). anti tag coimmunoprecipitation, kidney cell line, PMID 17709747
ATG3 interacts with ATG12 (physical association). anti tag coimmunoprecipitation, epithelial cell, embryonic kidney cell line, PMID 12207896; affinity chromatography technology, PMID 20562859; affinity chromatography technology, PMID 11825910; affinity chromatography technology, PMID 20723759
ATG7 interacts with ATG12 (physical association). two hybrid, PMID 11096062; affinity chromatography technology, PMID 20562859
Complex of 3 interactors (physical association). anti tag coimmunoprecipitation, epithelial cell, cervical cancer cell line, PMID 12665549
Complex of 3 interactors (physical association). anti tag coimmunoprecipitation, epithelial cell, cervical cancer cell line, PMID 20417604
Complex of 3 interactors (physical association). anti tag coimmunoprecipitation, epithelial cell, cervical cancer cell line, PMID 20639872
Complex of 3 interactors (physical association). anti tag coimmunoprecipitation, epithelial cell, embryonic kidney cell line, PMID 12207896
Complex of 3 interactors (physical interaction). anti tag coimmunoprecipitation, kidney cell line, PMID 17709747
Complex of 4 interactors (covalent binding). comigration in sds page, PMID 16963840
Complex of 4 interactors (physical association). anti tag coimmunoprecipitation, epithelial cell, embryonic kidney cell line, PMID 21575909
Covalent binding of ATG12 and ATG5 (covalent binding). coimmunoprecipitation, epithelial cell, embryonic kidney cell line, PMID 12207896